DNA ligase (ligA, PA1529); also called Polydeoxyribonucleotide synthase [NAD+]

Organism: Pseudomonas aeruginosa PAO1
Location: Cytoplasmic
General function: Involved in DNA ligase (NAD+) activity
Specific function: DNA ligase that catalyzes the formation of phosphodiester linkages between 5'-phosphoryl and 3'-hydroxyl groups in double-stranded DNA using NAD as a coenzyme and as the energy source for the reaction. It is essential for DNA replication and repair of damaged DNA

Reactions:
DNAn + (deoxynucleotides)(m) + NAD => (deoxynucleotides)(m) + Nicotinamide ribotide + Adenosine monophosphate
NAD + (deoxyribonucleotide)(n) + (deoxyribonucleotide)(m) => Adenosine monophosphate + NMN + (deoxyribonucleotide)(n+m)

Metabolites:
Adenosine monophosphate; Hydrogen ion; NAD; Nicotinamide ribotide; NMN; Water

Gene Ontology:
Component: cell part; intracellular
Function: binding; catalytic activity; DNA binding; DNA ligase (NAD+) activity; DNA ligase activity; ligase activity; ligase activity, forming phosphoric ester bonds; nucleic acid binding
Process: cellular macromolecule metabolic process; DNA metabolic process; DNA repair; DNA replication; macromolecule metabolic process; metabolic process